Receptor: CD300E
Organism: Homo sapiens
Protein name: CMRF35-like molecule 2

Ligands in cell-cell communication lists:
LILRA6 (Leukocyte immunoglobulin-like receptor subfamily A member 6): listed by Cellinker (via LIANA), NicheNet v2
FCGRT (IgG receptor FcRn large subunit p51): listed by Cellinker (via LIANA)
LILRA1 (Leukocyte immunoglobulin-like receptor subfamily A member 1): listed by Cellinker (via LIANA)
TNFRSF17 (Tumor necrosis factor receptor superfamily member 17): listed by Cellinker (via LIANA)